Reactions and enzymes of one metabolic pathway
1. (R)-reticuline + NADP+ = 1,2-dehydroreticulinium + NADPH + H+
   enzyme: 1,2-dehydroreticulinium reductase (NADPH) (EC 1.5.1.27)
   note: natural substrates
   ids: KEGG R04695; MetaCyc 1.5.1.27-RXN; BRENDA BR1298
2. (R)-reticuline + dioxygen + reduced [NADPH-hemoprotein reductase] = salutaridine + H2O + oxidized [NADPH-hemoprotein reductase]
   enzyme: salutaridine synthase (EC 1.14.19.67)
   note: natural substrates, generic, protein
   ids: MetaCyc 1.1.3.35-RXN
3. acetyl-CoA + salutaridinol = CoA + 7-O-acetylsalutaridinol
   enzyme: Salutaridinol 7-O-acetyltransferase (EC 2.3.1.150)
   note: natural substrates
   ids: KEGG R04723; MetaCyc 2.3.1.150-RXN; BRENDA BR1626
4. salutaridinol + NADP+ = salutaridine + NADPH + H+
   enzyme: salutaridine reductase (NADPH) (EC 1.1.1.248)
   note: natural substrates
   ids: KEGG R04697; MetaCyc 1.1.1.248-RXN; BRENDA BR917
5. thebaine + 2-oxoglutarate + O2 = neopinone + formaldehyde + succinate + CO2
   enzyme: thebaine 6-O-demethylase (EC 1.14.11.31)
   note: natural substrates
   ids: KEGG R05126; MetaCyc RXN-8147; SABIO-RK 16187; BRENDA BR49145
6. codeine + 2-oxoglutarate + O2 = morphine + formaldehyde + succinate + CO2
   enzyme: codeine 3-O-demethylase (EC 1.14.11.32)
   note: natural substrates
   ids: KEGG R09402; MetaCyc RXN-8152; SABIO-RK 16189; BRENDA BR49146
7. oripavine + 2-oxoglutarate + O2 = morphinone + formaldehyde + succinate + CO2
   enzyme: thebaine 6-O-demethylase (EC 1.14.11.31)
   note: natural substrates
   ids: KEGG R03698; MetaCyc RXN-8151; SABIO-RK 16188; BRENDA BS402808
8. thebaine + 2-oxoglutarate + O2 = oripavine + formaldehyde + succinate + CO2
   enzyme: codeine 3-O-demethylase (EC 1.14.11.32)
   note: natural substrates
   ids: KEGG R05127; MetaCyc RXN-8149; SABIO-RK 16190; BRENDA BS406754
9. codeine + NADP+ = codeinone + NADPH + H+
   enzyme: morphine 6-dehydrogenase (EC 1.1.1.218); codeinone reductase (NADPH) (EC 1.1.1.247)
   note: natural substrates
   ids: KEGG R05124; MetaCyc 1.1.1.247-RXN; SABIO-RK 4745; BRENDA BR916
10. salutaridinol 7-O-acetate = thebaine + acetate
   enzyme: thebaine synthase (EC 4.2.99.24)
   note: The reaction occurs spontaneously when the pH is between 8-9.; The reaction occurs spontaneously at pH 8-9 |CITS: [8537369]|. However, it requires |FRAME: EC-4.2.99.24|, at neutral pH |CITS: [29807982]|.; natural substrates
   ids: KEGG R04769; MetaCyc RXN-8144; BRENDA BR52702
11. (S)-reticuline + dioxygen + reduced [NADPH-hemoprotein reductase] = 1,2-dehydroreticuline + H2O + oxidized [NADPH-hemoprotein reductase]
   enzyme: 1,2-dehydroreticuline synthase (EC 1.14.19.54)
   note: natural substrates, generic, protein
   ids: MetaCyc RXN-8142
12. neopinone = codeinone
   enzyme: no enzyme assigned; spontaneous reaction (EC 0.0.0.0)
   note: natural substrates
   ids: KEGG R05125; MetaCyc RXN-8150; BRENDA BR53336
13. morphine + NADP+ = morphinone + NADPH + H+
   enzyme: morphine 6-dehydrogenase (EC 1.1.1.218); codeinone reductase (NADPH) (EC 1.1.1.247)
   note: NAD+ (see R03591); natural substrates
   ids: KEGG R03592; MetaCyc MORPHINE-6-DEHYDROGENASE-RXN; SABIO-RK 3375; BRENDA BR29259
14. morphine + NAD+ = morphinone + NADH + H+
   enzyme: morphine 6-dehydrogenase (EC 1.1.1.218); 3alpha(17beta)-hydroxysteroid dehydrogenase (NAD+) (EC 1.1.1.239) [Homo sapiens AKR1C3, HSD17B2, HSD17B8, HSD17B6, HSD17B10; Mus musculus Hsd17b2, Hsd17b8, Hsd17b6, Hsd17b10]
   note: NADP+ (see R03592); natural substrates
   ids: KEGG R03591; MetaCyc MORPHINE-6-DEHYDROGENASE-RXN_WOP; SABIO-RK 3374; BRENDA BR29259_WOP
Gene names in square brackets are Swiss-Prot proteins with that EC number.

Pathway: morphine biosynthesis (MetaCyc pathway; reactions matched in BKMS-react)